RGL2: pathway-derived functional interactions
Reactome functional interaction network. Organism: Homo sapiens.

RGL2 is acted on by [catalysis] KRAS, NRAS.
RGL2 is functionally linked, without direction, to [same complex, shared input] HRAS.